phosphinothricin tripeptide biosynthesis

Organisms with evidence: Streptomyces hygroscopicus, Streptomyces hygroscopicus ATCC 21705, Streptomyces viridochromogenes, Streptomyces viridochromogenes DSM 40736
Source: MetaCyc
The source copy stores no step order; order and directions below are inferred from shared metabolites.

Reactions in order:
1. H+ + phosphoenolpyruvate <=> 3-phosphonopyruvate (EC 5.4.2.9; PHOSPHOENOLPYRUVATE-MUTASE-RXN)
   enzyme: phosphoenolpyruvate phosphomutase [Streptomyces viridochromogenes], encoded by ppm (Q5IW38)
   enzyme: phosphoenolpyruvate mutase [Tetrahymena pyriformis], encoded by ppm (P33182); cofactors: Mg2+; inhibited by hydrogencarbonate (noncompetitive), sulfite (noncompetitive), nitrate (noncompetitive), oxalate (competitive)
   enzyme: phosphoenolpyruvate phosphomutase [Streptomyces luridus], encoded by dhpE (D7PC17)
   enzyme: phosphoenolpyruvate phosphomutase [Kitasatospora phosalacinea], encoded by ppm (A0A0M3WNK3)
   enzyme: phosphoenolpyruvate mutase [Mytilus edulis], encoded by PEMT (P56839); cofactors: Mg2+, Co2+, Mn2+, Zn2+
   enzyme: phosphoenolpyruvate phosphomutase [Bacillus spizizenii ATCC 6633 = JCM 2499], encoded by rhiH (D4HRI5)
   enzyme: phosphoenolpyruvate mutase [Streptomyces rubellomurinus], encoded by frbD (VM95_23210)
   enzyme: phosphoenolpyruvate phosphomutase [Streptomyces wedmorensis], encoded by fom1 (P96074)
2. H+ + 3-phosphonopyruvate => phosphonoacetaldehyde + CO2 (EC 4.1.1.82; 4.1.1.82-RXN)
   enzyme: phosphonopyruvate decarboxylase [Streptomyces luridus], encoded by dhpF (D7PC18)
   enzyme: phosphonopyruvate decarboxylase [Streptomyces viridochromogenes], encoded by ppd (SSQG_01038)
   enzyme: phosphonopyruvate decarboxylase [Streptomyces wedmorensis], encoded by fom2 (Q56190)
   enzyme: 3-phosphonopyruvate decarboxylase [Bacillus spizizenii ATCC 6633 = JCM 2499], encoded by rhiF (D4HRI3) + rhiE (D4HRI2)
   enzyme: phosphonopyruvate decarboxylase, gene not recorded
   enzyme: phosphonopyruvate decarboxylase [Kitasatospora phosalacinea], encoded by ppd (A0A0M3WNE9)
   enzyme: phosphonopyruvate decarboxylase [Bacteroides fragilis], encoded by aepY (A0A0K6BUV8)
3. phosphonoacetaldehyde + NADH + H+ <=> 2-hydroxyethylphosphonate + NAD+ (EC 1.1.1.309; RXN-9009)
   enzyme: phosphonoacetaldehyde reductase, gene not recorded; cofactors: Fe2+
   enzyme: phophonoacetaldehyde reductase [Kitasatospora phosalacinea], encoded by phpC (A0A0M3N268)
   enzyme: phophonoacetaldehyde reductase [Streptomyces viridochromogenes], encoded by phpC (SSQG_01042); cofactors: Zn2+
   enzyme: phophonoacetaldehyde reductase [Streptomyces luridus], encoded by dhpG (D7PC19); cofactors: Fe2+
   enzyme: phosphonoacetaldehyde reductase [Streptomyces fradiae], encoded by fomC
4. 2-hydroxyethylphosphonate + oxygen => H+ + (hydroxymethyl)phosphonate + formate (EC 1.13.11.72; RXN-10824)
   enzyme: hydroxyethylphosphonate dioxygenase [Streptomyces viridochromogenes], encoded by phpD (SSQG_01041); cofactors: Fe2+
   enzyme: hydroxyethylphosphonate dioxygenase [Kitasatospora phosalacinea], encoded by phpD (A0A0M3WRJ0)
5. (hydroxymethyl)phosphonate + NADP+ => phosphonoformaldehyde + NADPH + 2 H+ (EC 1.1.1.-; RXN-10836)
   enzyme: hydroxymethylphosphonate dehydrogenase [Kitasatospora phosalacinea], encoded by phpE (A0A0M3WPQ0)
   enzyme: hydroxymethylphosphonate dehydrogenase [Streptomyces viridochromogenes], encoded by phpE (Q5IW39)
6. phosphonoformaldehyde + H2O + NADP+ => phosphonoformate + NADPH + H+ (EC 1.2.1.-; RXN-10835)
   enzyme: phosphonoformaldehyde dehydrogenase [Kitasatospora phosalacinea], encoded by phpJ (A0A0M3N199)
   enzyme: phosphonoformaldehyde dehydrogenase [Streptomyces viridochromogenes], encoded by phpJ (Q5IW32)
7. phosphonoformate + CTP => CMP-5'-phosphonoformate + diphosphate (EC 2.7.7.93; RXN-10834)
   enzyme: phosphonoformate--CTP cytidylyltransferase [Kitasatospora phosalacinea], encoded by phpF (A0A0M3N0F5)
   enzyme: phosphonoformate--CTP cytidylyltransferase [Streptomyces viridochromogenes], encoded by phpF (SSQG_01037)
8. CMP-5'-phosphonoformate + 3-phospho-D-glycerate + H2O => H+ + 2-phosphono-formylglycerate + CMP + phosphate (EC 2.7.1.-; RXN-10833)
   enzyme: CMP-5'-phosphonoformate--3-phosphoglycerate phosphonoformyl transferase [Streptomyces viridochromogenes], encoded by phpG (Q5IW35)
   enzyme: CMP-5'-phosphonoformate--3-phosphoglycerate phosphonoformyl transferase [Kitasatospora phosalacinea], encoded by phpG (A0A0M3WPS4)
9. 2-phosphono-formylglycerate => 1-carboxyvinyl carboxyphosphonate + H2O (EC 4.2.1.-; RXN-10826)
   enzyme: 2-phosphonoformylglycerate enolase [Streptomyces viridochromogenes], encoded by phpH (Q5IW34)
   enzyme: 2-phosphono-formylglycerate enolase [Kitasatospora phosalacinea], encoded by phpH (A0A0M3WPF1)
10. 1-carboxyvinyl carboxyphosphonate => carboxyphosphinopyruvate (EC 2.7.8.23; RXN-10827)
   enzyme: carboxyphosphonoenolpyruvate phosphonomutase [Kitasatospora phosalacinea], encoded by phpI (A0A0M3WPI5)
   enzyme: carboxyphosphonoenolpyruvate phosphonomutase [Streptomyces hygroscopicus], encoded by bcpA (P11435); activated by Mg2+, Mn2+
11. carboxyphosphinopyruvate + H+ => 3-(hydroxyphosphinoyl)pyruvate + CO2 (EC 2.7.8.23; RXN-10828)
   enzyme: carboxyphosphinopyruvate decarboxylase [Streptomyces hygroscopicus], encoded by bcpA (P11435)
   enzyme: carboxyphosphinopyruvate decarboxylase [Kitasatospora phosalacinea], encoded by phpI (A0A0M3WPI5)
12. 3-(hydroxyphosphinoyl)pyruvate + acetyl-CoA + H2O => H+ + 2-(phosphonoylmethyl)malate + coenzyme A (EC 2.3.3.18; RXN-10829)
   enzyme: 2-phosphinomethylmalate synthase [Kitasatospora phosalacinea], encoded by pms (A0A0M3WP31)
   enzyme: 2-phosphinomethylmalate synthase [Streptomyces hygroscopicus], encoded by pmmS (Q9LCB4); activated by Co2+, Mn2+, Mg2+; inhibited by iodoacetamide, p-chloromercuribenzoate, EDTA
13. 2-(phosphonoylmethyl)malate => 3-(hydroxyphosphonoylmethyl)malate (EC 4.2.1.166; RXN-10830)
   enzyme: phosphinomethylmalate isomerase [Streptomyces viridochromogenes], encoded by pmi (SSQG_01043)
   enzyme: phosphinomethylmalate isomerase [Kitasatospora phosalacinea], encoded by pmi (A0A0M3N196)
14. 3-(hydroxyphosphonoylmethyl)malate + an oxidized unknown electron carrier + H+ => deamino α-keto demethylphosphinothricin + CO2 + a reduced unknown electron carrier (EC 4.1.1.-; RXN-10831)
   no enzyme is linked to this step in the database
15. deamino α-keto demethylphosphinothricin + an aminated amino group donor <=> demethyl-L-phosphinothricin + a deaminated amino group donor (EC 2.6.1.-; RXN-10832)
   no enzyme is linked to this step in the database
16. demethyl-L-phosphinothricin + acetyl-CoA => H+ + N-acetyldemethyl-L-phosphinothricin + coenzyme A (EC 2.3.1.183; RXN-10837)
   enzyme: demethyl-phosphinothricin N-acetyltransferase [Kitasatospora phosalacinea], encoded by pat (A0A0M3WP01)
   enzyme: demethyl-phosphinothricin N-acetyltransferase [Streptomyces hygroscopicus], encoded by pat (Q57146)
17. N-acetyldemethyl-L-phosphinothricin + ATP + H+ => N-acetyldemethylphosphinothricin adenylate + diphosphate (EC 2.7.7.-; RXN-17188)
   enzyme: L-alanine adenylyltransferase [Streptomyces viridochromogenes], encoded by phsA (Q56170)
   enzyme: L-alanine adenylyltransferase [Kitasatospora phosalacinea], encoded by phsA (A0A0M3WNY0)
18. N-acetyldemethylphosphinothricin adenylate + a PhsA non-ribosomal peptide synthase => N-acetyldemethylphosphinothricinyl-[PhsA non-ribosomal peptide synthase] + AMP + H+ (EC 2.3.1.-; RXN-17189)
   enzyme: L-alanine carrier protein [Streptomyces viridochromogenes], encoded by phsA (Q56170)
   enzyme: L-alanine carrier protein [Kitasatospora phosalacinea], encoded by phsA (A0A0M3WNY0)
   follows step 21
19. L-alanine + ATP + H+ => (L-alanyl)adenylate + diphosphate (RXN-17190)
   enzyme: L-alanine adenylyltransferase [Kitasatospora phosalacinea], encoded by phsB (A0A0M3WP24)
20. (L-alanyl)adenylate + a PhsB non-ribosomal peptide synthase => L-alanyl-[PhsB non-ribosomal peptide synthase] + AMP + H+ (EC 2.3.1.-; RXN-17191)
   enzyme: L-alanine carrier protein [Kitasatospora phosalacinea], encoded by phsB (A0A0M3WP24)
   follows step 22
21. N-acetyldemethylphosphinothricinyl-[PhsA non-ribosomal peptide synthase] + L-alanyl-[PhsB non-ribosomal peptide synthase] => N-acetyldemethylphosphinothricinyl-L-alanyl-[PhsB non-ribosomal peptide synthase] + a PhsA non-ribosomal peptide synthase + H+ (EC 2.3.1.-; RXN-17192)
   enzyme: N-acetyldemethylphosphinothricinyl-transferase [Streptomyces viridochromogenes], encoded by phpL (Q5IW45)
   enzyme: N-acetyl demethylphosphinothricinyl-transferase [Kitasatospora phosalacinea], encoded by phpL (A0A0M3N0G0)
   follows step 18
22. N-acetyldemethylphosphinothricinyl-L-alanyl-[PhsB non-ribosomal peptide synthase] + L-alanine + a PhsC non-ribosomal peptide synthase + ATP => N-acetyldemethylphosphinothricinyl-L-alanyl-L-alanyl-[PhsC non-ribosomal peptide synthase] + AMP + diphosphate + a PhsB non-ribosomal peptide synthase + H+ (EC 2.3.1.-; RXN-17193)
   enzyme: N-acetyldemethylphophinothricin tripeptide synthase [Streptomyces viridochromogenes], encoded by phsC (SSQG_01044)
   follows step 23
23. N-acetyldemethylphosphinothricinyl-L-alanyl-L-alanyl-[PhsC non-ribosomal peptide synthase] + H2O => N-acetyldemethylphosphinothricin tripeptide + a PhsC non-ribosomal peptide synthase + H+ (EC 3.1.2.-; RXN-17194)
   enzyme: phosphinothricin tripeptide thioesterase [Streptomyces viridochromogenes], encoded by phpM (Q5IW44)
24. 2 S-adenosyl-L-methionine + N-acetyldemethylphosphinothricin tripeptide + a reduced unknown electron carrier => N-acetylphosphinothricin tripeptide + 5'-deoxyadenosine + L-methionine + S-adenosyl-L-homocysteine + 2 H+ + an oxidized unknown electron carrier (EC 2.1.1.326; RXN-10839)
   enzyme: N-acetylphophinothricyl-L-alanyl-L-alanine P-methyltransferase [Streptomyces hygroscopicus], encoded by bcpD (Q54273); cofactors: a [4Fe-4S] iron-sulfur cluster, cob(III)alamin
25. N-acetylphosphinothricin tripeptide + H2O => bialaphos + acetate (EC 3.1.1.-; RXN-10840)
   enzyme: N-acetylphophinothricin tripeptide acetyl hydrolase [Streptomyces hygroscopicus], encoded by bah (Q01109)

Genes (34): ppm, dhpE, PEMT, rhiH, frbD, fom1, dhpF, ppd, fom2, rhiF, rhiE, aepY, phpC, dhpG, fomC, phpD, phpE, phpJ, phpF, phpG, phpH, phpI, bcpA, pms, pmmS, pmi, pat, phsA, phsB, phpL, phsC, phpM, bcpD, bah

Identifier: PWY-6322
Synonyms: PTT biosynthesis; bialaphos biosynthesis
Pathway class: Antibiotic Biosynthesis
Expected taxonomic range: Actinobacteria
References: PMID 5010035, 15616300, 17632514, 26328935, 19516340, 11472937, 6480502, 15574905, 8593056, 9673017, 7166539

Summary:
L-phophinothricin is a non-proteinogenic amino acid that is a structural analogue of L-glutamate. As such, it is a potent inhibitor of glutamine synthetase, an enzyme central to nitrogen regulation in many bacterial and plant species [PMID 5010035]. It is the active ingredient in several nonselective systemic herbicides, including Basta, Rely, Finale, Challenge and Liberty.

Phosphinothricin is currently the only known naturally occurring compound in which a C-P-C bond motif (phosphorus linked to two carbons) is found.

L-phophinothricin is produced by at least three species of actinomycetes as a component of non-ribosomally synthesized peptides. These include phosalacine, produced by Kitasatospora phosalacinea [PMID 6480502] and bialaphos (PTT), also known as bialaphos, which is produced by some strains of Streptomyces hygroscopicus [PMID 7166539] and Streptomyces viridochromogenes [PMID 5010035]. The peptides are potent antibiotics and herbicides, transported into cells via the oligopeptide transport system, and hydrolyzed intracellularly by peptidases, releasing the toxic L-phophinothricin.

Studies of bialaphos biosynthesis in either of these two organisms suggest that it involves no less than 18 discrete enzymatically catalyzed reactions, starting from the common metabolite phosphoenolpyruvate. These enzymatic steps have been linked to a chromosomal gene cluster about 35 kb in length that includes at least 24 genes that are essential for the process [PMID 15574905, 15616300]. Most of the steps have been ellucidated, and many of the enzymes have been identified [PMID 8593056, 9673017, 11472937, 15616300, 17632514, 19516340]. The pathway includes several unusual transformations, including a C(sp3)-C(sp3) bond cleavage by the phpD-encoded dioxygenase, the formation of two phosphorus-carbon bonds by phosphoenolpyruvate phosphomutase ( ppm) and N-acetyl-demethylphophinothricin P-methyltransferase ( bcpD), and the assembley of the peptide backbone by three nonribosomal peptide sythetases, encoded by phsA, phsB and phsC.

Different iterations of the pathway have been published over the years. A major revision of the upper part of the pathway, specifically the portion from phosphonoacetaldehyde to carboxyphosphonoenolpyruvate, has been suggested in 2007 by [PMID 17632514]. A role for two small thioesterase-like genes ( phpL and phpM) was proposed in 2015 [PMID 26328935].
